orsellinate decarboxylase
EC 4.1.1.58
Class: Lyases > Carbon-carbon lyases > Carboxy-lyases
Systematic name: 2,4-dihydroxy-6-methylbenzoate carboxy-lyase (orcinol-forming)
Also called: orsellinate carboxy-lyase

[Reaction]
  orsellinate = orcinol + CO2

[Reactions in KEGG]
  Orsellinate <=> Orcinol + CO2 (R02831)

[Substrates]
  orsellinate

[Products]
  orcinol; CO2

[History]
  EC 4.1.1.58 created 1972

[References]
  Pettersson G. An orsellinic acid decarboxylase isolated from Gliocladium roseum. Acta Chem Scand 19:2013-2021 (1965)
